Regulator: CREB1
Type: protein
Organism: Homo sapiens
Identifier: P16220
Protein name: Cyclic AMP-responsive element-binding protein 1

Targets:
1. CREB1 up-regulates Proliferation (phenotype) (indirect). PMID 20660310
2. CREB1 up-regulates Survival (phenotype) (indirect). PMID 20660310
3. CREB1 up-regulates Synaptic_plasticity (phenotype) (indirect). PMID 17584923
4. CREB1 down-regulates the activity of FOXO (protein family) by binding. PMID 15126506
5. CREB1 down-regulates the activity of FOXO4 by binding. PMID 15126506
6. CREB1 increases the expression of BCL2 by transcriptional regulation (indirect). PMID 8816467, PMID 10753867
7. CREB1 increases the expression of BCL2L1 by transcriptional regulation (indirect). PMID 16205321
8. CREB1 up-regulates the quantity of BDNF by transcriptional regulation. PMID 32603820
9. CREB1 increases the expression of CEBPB by transcriptional regulation (indirect). PMID 14593102
10. CREB1 increases the expression of CHGA by transcriptional regulation. PMID 12456801
11. CREB1 increases the expression of CTNNB1 by transcriptional regulation (indirect). PMID 10775268
12. CREB1 increases the expression of CYP19A1 by transcriptional regulation (indirect). PMID 15955695
13. CREB1 increases the expression of FOS by transcriptional regulation (indirect). PMID 17668895
14. CREB1 increases the expression of FST by transcriptional regulation (indirect). PMID 15130492
15. CREB1 up-regulates the quantity of G6P (protein family) by transcriptional regulation. PMID 26652733
16. CREB1 up-regulates the quantity of G6PC1 by transcriptional regulation. PMID 26652733
17. CREB1 increases the expression of GCH1 by transcriptional regulation (indirect). PMID 16149046
18. CREB1 increases the expression of GDA by transcriptional regulation. PMID 21715638
19. CREB1 increases the expression of HES1 by transcriptional regulation (indirect). PMID 14614508
20. CREB1 increases the expression of IL10 by transcriptional regulation (indirect). PMID 10540320
21. CREB1 increases the expression of IRS2 by transcriptional regulation. PMID 12842910
22. CREB1 increases the expression of MITF by transcriptional regulation. PMID 10841026
23. CREB1 increases the expression of MUC4 by transcriptional regulation (indirect). PMID 19757157
24. CREB1 increases the expression of MYF5 by transcriptional regulation (indirect). PMID 21902831
25. CREB1 increases the expression of MYOD1 by transcriptional regulation (indirect). PMID 21902831
26. CREB1 increases the expression of NR4A3 by transcriptional regulation (indirect). PMID 17668895
27. CREB1 increases the expression of PAX3 by transcriptional regulation (indirect). PMID 21902831
28. CREB1 increases the expression of PCSK1 by transcriptional regulation (indirect). PMID 8999965
29. CREB1 increases the expression of PK (protein family) by transcriptional regulation (indirect). PMID 20577053, PMID 16308421
30. CREB1 increases the expression of PKM by transcriptional regulation (indirect). PMID 16308421, PMID 20577053
31. CREB1 increases the expression of POMC by transcriptional regulation. PMID 11081181
32. CREB1 increases the expression of PPARGC1A by transcriptional regulation. PMID 11557984
33. CREB1 increases the expression of SLC5A5 by transcriptional regulation. PMID 34751390
34. CREB1 increases the expression of UXT by transcriptional regulation (indirect). PMID 17761951
35. CREB1 represses the expression of NR2F1 by transcriptional regulation (indirect). PMID 15955695
36. CREB1 represses the expression of NR2F6 by transcriptional regulation (indirect). PMID 15955695
37. CREB1 represses the expression of PLAT by transcriptional regulation (indirect). PMID 8647095
38. CREB1 represses the expression of SNAI1 by transcriptional regulation (indirect). PMID 15955695
39. CREB1 represses the expression of SNAI2 by transcriptional regulation (indirect). PMID 15955695